Possible Homo sapiens genes, matched automatically to the figure's text: CTNNB1, HULC, NDUFA13, CDK2, UCA1, CDK6, CCND1, CCNE1, DBH

Caption: Regulatory networks of selected lncRNAs involved in the development of HBx-HCC. The mechanisms involved in lncRNAs are related to intermediate filament protein, the Wnt/β-catenin signaling pathway, the ERK/p38/JNK MAPK signaling pathway and CCNs/CDKs/CDKIs complexes, which cause cell proliferation, aberrant cell cycle control, anti-apoptosis, epithelial-to-mesenchymal transition, invasion and metastasis.
Paper: Hepatitis B virus X protein-mediated non-coding RNA aberrations in the development of human hepatocellular carcinoma. Bei Zhang, et al. Exp Mol Med. 2017 Feb;49(2):e293. PMC5336563, F2
Pathway figure: Regulatory networks of selected lncRNAs involved in the development of HBx-HCC
